# hsa-miR-5703

Organism: Mus musculus
Source: miRTarBase
Content: experimentally tested microRNA to target interactions; genes are those of the organism named

Weak evidence from HITS-CLIP聽, PMID 24038734 (1):
- Tbc1d13 (TBC1 domain family, member 13)
